Possible Homo sapiens genes, matched automatically to the figure's text: KRAS, HRAS, NRAS

Caption: Cholesterol biosynthetic pathway. HMG-CoA indicates 3-hydroxyl-3-methylglutaryl coenzyme (A) HMG-CoA reductase is a rate-limiting enzyme and this blockade (statins) leads to the reduction of other isoprenoid intermediates as well as intracellular cholesterol.
Paper: Statins and myocardial hypertrophy. Hironori Nakagami, et al. Coron Artery Dis. ;15(5):247-250. PMC2662036, Fig. 1
Pathway figure: Cholesterol biosynthetic pathway
